# PrpR - Pseudomonadaceae

Organism: Pseudomonadaceae
Source: RegPrecise 3
Regulator type: Transcription factor
Regulation mode: repressor
Genomes: Azotobacter vinelandii AvOP (5 genes); Pseudomonas putida KT2440 (6 genes); Pseudomonas aeruginosa PAO1 (6 genes); Pseudomonas fluorescens Pf-5 (4 genes); Pseudomonas syringae pv. tomato str. DC3000 (2 genes); Pseudomonas stutzeri A1501 (5 genes); Pseudomonas entomophila L48 (6 genes); Pseudomonas mendocina ymp (5 genes)
Most common sites: ATTGTCGACAAT, GGTGTCGACAAT, ATTGTCGACACA, ATTGTCGGTAAT, ATTGTCGACAGT

Regulated gene orthologs, most conserved first:
- prpR (Propionate catabolism transcriptional regulator, GntR family): 8 of 8 genomes (Avin_23200, PP2333, PA0797, PFL_1860, PSPTO2286, PST_2033, PSEEN1901, Pmen_2079)
- prpB (Methylisocitrate lyase (EC 4.1.3.30)): 8 of 8 genomes (Avin_23210, PP2334, PA0796, PFL_1861, PSPTO2287, PST_2034, PSEEN1902, Pmen_2080)
- prpC (2-methylcitrate synthase (EC 2.3.3.5)): 7 of 8 genomes (Avin_23220, PP2335, PA0795, PFL_1862, PST_2035, PSEEN1903, Pmen_2081)
- acnD (Aconitate hydratase, predicted 2-methylcitrate dehydratase FeS dependent (EC 4.2.1.79)): 6 of 8 genomes (Avin_23230, PP2336, PA0794, PST_2036, PSEEN1905, Pmen_2082)
- prpF (Aconitase accessory protein PrpF): 6 of 8 genomes (Avin_23250, PP2337, PA0793, PST_2037, PSEEN1906, Pmen_2083)
- prpD (2-methylcitrate dehydratase (EC 4.2.1.79)): 3 of 8 genomes (PP2338, PA0792, PSEEN1907)
- acnB (Aconitate hydratase 2 (EC 4.2.1.3) @ 2-methylisocitrate dehydratase (EC 4.2.1.99)): 1 of 8 genomes (PFL_2633)

Biological process: Methylcitrate utilization
Effector: 2-methylcitrate
Regulator family: GntR/Others
